PCYOX1L, prenylcysteine oxidase 1 like (Macaca mulatta)

Lipid-related gene in the LIPID MAPS Proteome Database (LMP014495). Gene ID 710587. UniProt F7F5G4.

Alternate names: prenylcysteine oxidase-like;
Map Location: chromosome:6
GO function: prenylcysteine oxidase activity (IEA)
GO process: prenylcysteine catabolic process (IEA)
Domains: Prenylcysteine lyase; Prenylcysteine oxidase